The Heme Oxidase (HO) Family (TC 8.A.252)
=========================================

Transporter Classification Database family. Class 8: Accessory Factors Involved in Transport; subclass 8.A: Auxiliary transport proteins.

The Heme Oxidase (HO) Family HO1 catalyzes the oxidative cleavage of heme at the alpha-methene bridge carbon, released as carbon monoxide (CO), to generate biliverdin IXalpha, while releasing the central heme iron chelate as ferrous iron (Hwang et al. 2009). It affords protection against programmed cell death, and this cytoprotective effect relies on its ability to catabolize free heme and prevent it from sensitizing cells to undergo apoptosis (Gozzelino et al. 2010).